Organism: Petrotoga mobilis (strain DSM 10674 / SJ95)

Sub-pathway: L-histidine from 5-phospho-alpha-D-ribose 1-diphosphate
Step 1 of 9: ATP phosphoribosyltransferase, gene hisG (Pmob_1016), UniProt A9BJZ4, EC 2.4.2.17
  1-(5-phospho-beta-D-ribosyl)-ATP + diphosphate = 5-phospho-alpha-D-ribose 1-diphosphate + ATP [RHEA:18473]
  Location: Cytoplasm
  Function: Catalyzes the condensation of ATP and 5-phosphoribose 1-diphosphate to form N'-(5'-phosphoribosyl)-ATP (PR-ATP). Has a crucial role in the pathway because the rate of histidine biosynthesis seems to be controlled primarily by regulation of HisG enzymatic activity.
  Evidence for the pathway: by sequence model
Step 5 of 9: Imidazole glycerol phosphate synthase subunit HisF, gene hisF (Pmob_1021), UniProt A9BJZ9, EC 4.3.2.10
  5-[(5-phospho-1-deoxy-D-ribulos-1-ylimino)methylamino]-1-(5-phospho-beta-D-ribosyl)imidazole-4-carboxamide + L-glutamine = D-erythro-1-(imidazol-4-yl)glycerol 3-phosphate + 5-amino-1-(5-phospho-beta-D-ribosyl)imidazole-4-carboxamide + L-glutamate + H(+) [RHEA:24793]
  Location: Cytoplasm
  Evidence for the pathway: by sequence model

Pathway: L-histidine biosynthesis (amino-acid biosynthesis) in Petrotoga mobilis (strain DSM 10674 / SJ95).
